cytochrome P450 family 103
KEGG ortholog K21033
Symbol: virH1, CYP103

Functional classification
  KEGG Orthology (KO) > Brite Hierarchies > Protein families: metabolism > Cytochrome P450
  Cytochrome P450 > Cytochrome P450, bacteria type > CYP103 family

Cross-references
  COG: COG2124

References
  Kanemoto RH et al. Nucleotide sequence and analysis of the plant-inducible locus pinF from Agrobacterium tumefaciens. J Bacteriol 171:2506-12 (1989) PMID:2708311
